MNXR106083: Resistance-Nodulation-Cell Division (RND)

Reaction: hydrogencarbonate (MNXM1094693) [side 1] + glycolithocholate 3-sulfate (MNXM1371797) [side 2] + S-glutathionyl-ethacrynic-acid (MNXM162248) [side 1] = hydrogencarbonate (MNXM1094693) [side 2] + glycolithocholate 3-sulfate (MNXM1371797) [side 1] + S-glutathionyl-ethacrynic-acid (MNXM162248) [side 2]
Mass and charge balanced. Transport between compartments.
EC numbers: 2.A.60.1.14

The same reaction in each source database:
- BiGG r2186 (Resistance-Nodulation-Cell Division (RND)): Bicarbonate [extracellular] + Sulfoglycolithocholate(2-) [cytosol] + S-glutathionyl-ethacrynic-acid [extracellular] = Bicarbonate [cytosol] + Sulfoglycolithocholate(2-) [extracellular] + S-glutathionyl-ethacrynic-acid [cytosol]
